MNXR205632: reaction in the MetaNetX namespace

Reaction: 2 4-(Methylnitrosamino)-1-(3-pyridyl-N-oxide)-1-butanol (MNXM14693) = 2 4-(methylnitrosamino)-1-(3-pyridyl)-1-butanol (MNXM4356) + O2 (MNXM735438)
Mass and charge balanced.

The same reaction in each source database:
- VMH HMR_7067: O2 + 2 4-(Methylnitrosamino)-1-(3-Pyridyl)-1-Butanol => 2 4-(Methylnitrosamino)-1-(3-Pyridyl-N-Oxide)-1-Butanol
